chondroitin sulfate degradation (metazoa)

1 reaction in ModelSEED biochemistry, ordered through shared intermediates.

1. unnamed reaction (rxn41604): Chondroitin-sulfates <=> Sulfate + Glucuronate + N-Acetyl-beta-D-galactosamine

Classes: Glycan Degradation; Glycosaminoglycan Degradation; Polysaccharide Degradation; Polymeric Compound Degradation; Glycan Pathways; Carbohydrate Degradation; Degradation/Utilization/Assimilation